Antitumor Effects of 6-Gingerol in p53-Dependent Mitochondrial Apoptosis and Inhibition of Tumor Sphere Formation in Breast Cancer Cells
Potential Antitumor Effects of 6-Gingerol in p53-Dependent Mitochondrial Apoptosis and Inhibition of Tumor Sphere Formation in Breast Cancer Cells. Nipin Sp, et al. Int J Mol Sci. 2021 May;22(9):4660. PMC8124719, F9

Molecular regulatory mechanism of p53-dependent intrinsic apoptosis by 6-gingerol in breast cancer cells and EGFR/Src/STAT3 signaling pathway inhibition by 6-gingerol.

Possible Homo sapiens genes, matched automatically to the figure's text: SRC, EGFR, STAT3, MDM2, BAX, MROS
